# Guanine nucleotide-binding protein G(t) subunit alpha-1 (gene GNAT1, UniProt P11488, HMDBP02413, locus 3p21); also called Transducin alpha-1 chain

Organism: Homo sapiens
Type: enzyme
EC: 3.6.5.-
General function: Involved in signal transducer activity
Specific function: Guanine nucleotide-binding proteins (G proteins) are involved as modulators or transducers in various transmembrane signaling systems. Transducin is an amplifier and one of the transducers of a visual impulse that performs the coupling between rhodopsin and cGMP-phosphodiesterase
Domains: G-alpha (PF00503)

## Associated metabolites
Guanosine triphosphate; Guanosine diphosphate; Guanosine monophosphate

## Gene Ontology
Function: purine nucleotide binding; guanyl nucleotide binding; guanyl ribonucleotide binding; gtp binding; nucleotide binding; binding; molecular transducer activity; signal transducer activity
Process: biological regulation; signaling; signaling pathway; cell surface receptor linked signaling pathway; g-protein coupled receptor protein signaling pathway; signal transduction; regulation of cellular process; regulation of biological process

## References
PMID 15489334, PMID 16641997, PMID 1614872, PMID 2534964, PMID 2748346, PMID 11032890, PMID 8673138